UFE1 (SGD:S000005601)
Organism: Saccharomyces cerevisiae S288C
Type: Gene Ontology causal activity model

Annotated activities:
- UFE1 has SNAP receptor activity [sequence alignment: PMID 8612273]
- UFE1 acts in retrograde vesicle-mediated transport, Golgi to endoplasmic reticulum [mutant phenotype: PMID 8612273]
- UFE1 acts in endoplasmic reticulum membrane fusion [mutant phenotype: PMID 9506516]
Other statements:
- UFE1 (located in endoplasmic reticulum) [direct assay: PMID 8612273]
- UFE1 (part of SNARE complex) [direct assay: PMID 9214619]